E3 ubiquitin ligase: Rnf4 (ring finger protein 4)
Species: Mus musculus
Database: UbiBrowser, known E3 ligase substrates
Description: E3 family: RING

Substrates (3):
- Etv4 (ets variant 4): PMID 22199232
- Parp1 (poly (ADP-ribose) polymerase family, member 1): PMID 22199232
- Rnf4 (ring finger protein 4): PMID 22199232
